ambra1b (ZFIN:ZDB-GENE-050208-235)
Organism: Danio rerio
Type: Gene Ontology causal activity model

Annotated activities:
- ambra1b acts causally upstream of or within chordate embryonic development [PMID 23348054]
- ambra1b acts causally upstream of or within skeletal muscle fiber development [PMID 24922546]
- ambra1b acts causally upstream of or within locomotory behavior [PMID 24922546]
- ambra1b has no recorded molecular function [GO_REF:0000015]